Pathway figure: Lipin-1, a Versatile Regulator of Lipid Homeostasis, Is a Potential Target for Fighting Cancer
Paper: Lipin-1, a Versatile Regulator of Lipid Homeostasis, Is a Potential Target for Fighting Cancer. Laura Brohée, et al. Int J Mol Sci. 2021 May;22(9):4419. PMC8122924, F2
Automatic matches of the figure's words to Homo sapiens gene names (unchecked): IGF1, IGF1R, IRS1, RHOA, TF
Automatic matches of the figure's words to Mus musculus gene names (unchecked): Irs1, Rhoa, Tag

Caption: Illustration of the intracellular signaling pathways affected by lipin-1 silencing in cancer cells. In (1), insulin receptor substrate 1 (IRS1) is no longer stabilized by lipin-1 leading to an inhibition of Raf-1 and of its downstream targets including c-fos and AP-1. Lipin-1 silencing altered phospholipids synthesis (2). This activates the unfolded protein response (UPR) pathway and leads to endoplasmic reticulum (ER) stress. The increased concentration of phosphatidic acid (PA) due to the lack of lipin-1 activity can activate RhoA and inhibits cell migration (3). Lipin-1 depletion enhanced autophagy initiation, as indicated by enhanced LC3 and ULK phosphorylation, while a blockage of autophagosome maturation was observed, likely related to a lack of diacylglycerol (DAG). This leads to autophagosome accumulation (4). The precise contribution of lipin-1 transcriptional regulator activity to cancer cell phenotype has not yet been specifically addressed (5).
